Caption: Metabolism of sphingolipids. Ceramide is considered the hearth of sphingolipid metabolism. It can be formed by de novo synthesis and then converted to other bioactive lipids. Sphingosine 1-phosphate lyase (S1P lyase) catalyzes the irreversible exit from the pathway. Abbreviations: serine palmitoyl-CoA-acyltransferase (SPT), 3-ketosphinganine reductase (KSR), (dihydro)-ceramide synthase (CerS), ceramide desaturase (DES), ceramide kinase (CK), glucosylceramide synthase (GCS), glucosyl ceramidase (GCase), ceramidase (CDase), sphingosine-1-phosphate lyase (S1P lyase), sphingosine kinase (SK), sphingosine 1-phosphate phosphatase (S1PPase), sphingomyelin (SM) synthase (SMS), sphingomyelinase (SMase).
Paper: Sphingosine 1-phosphate signaling pathway in inner ear biology. New therapeutic strategies for hearing loss?. Ricardo Romero-Guevara, et al. Front Aging Neurosci. 2015;7:60. PMC4407579, F1
Pathway figure: Metabolism of sphingolipids
